ip6k2a (ZFIN:ZDB-GENE-030131-760)
Organism: Danio rerio
Type: Gene Ontology causal activity model

Annotated activities:
- ip6k2a acts causally upstream of or within positive regulation of smoothened signaling pathway [PMID 20980661]